A drug

Properties
- Formula: C19H20ClNO. HCl
- Exact mass: 349.1000
- Mol weight: 350.28

Efficacy
- Dopamine receptor antagonist

Targets
- DRD1
- DRD5

Pathways of the targets
- Neuroactive ligand-receptor interaction (hsa04080)
- Dopaminergic synapse (hsa04728)

Interactions
- Drug interaction

Class
- Neuropsychiatric agent
- DG01478  Dopamine antagonist

This drug is Ecopipam hydrochloride (USAN).
KEGG drug D03937

Classification
- Drug groups > Neuropsychiatric agent > DG01478  Dopamine antagonist
- Target-based classification of drugs > G Protein-coupled receptors > Rhodopsin family > Dopamine > DRD1
- Target-based classification of drugs > G Protein-coupled receptors > Rhodopsin family > Dopamine > DRD5

Comment
- Treatment of addiction disorders (selective dopamine receptor D1/D5 antagonist)

Cross-references
- CAS: 190133-94-9
- PubChem: 47205925
- LigandBox: D03937
